2-trans,6-cis-tridecadienoyl-CoA (cpd34400) in ModelSEED biochemistry

formula C34H52N7O17P3S, charge -4, mass 955.803; SMILES CCCCCC/C=C\CC/C=C/C(=O)SCCNC(=O)CCNC(=O)[C@H](O)C(C)(C)COP(=O)([O-])OP(=O)([O-])OC[C@H]1O[C@@H](n2cnc3c(N)ncnc32)[C@H](O)[C@@H]1OP(=O)([O-])[O-]; InChIKey OOSDLBAXVXKFIB-GTUBXKNVSA-J

Synonyms: 2E,6Z-tridecadienoyl-CoA

MetaCyc CPD-15666

Formed in:
- (3R)-hydroxy, 6-cis-tridecenoyl-CoA <=> H2O + 2-trans,6-cis-tridecadienoyl-CoA (rxn46436)
- O2 + 6-cis-tridecenoyl-CoA => H2O2 + 2-trans,6-cis-tridecadienoyl-CoA (rxn48534)